(GlcNAc)5 (Man)4 (Asn)1
KEGG glycan G10765

Properties
- Mass: 1664.5 (Asn)
- Composition: (GlcNAc)5 (Man)4 (Asn)1

Cross-references
- CCSD
- :
- 4640
- 5078
- 7661
- 7662
- 7663
- 7664
- 9836
- 15706
- 16298
- 16822
- 43557
- GlyTouCan:
- G76807JB
- JCGGDB:
- JCGG-STR014831
